Mg-protoporphyrin IX 13-monomethyl ester + S-adenosyl-L-methionine + H2O = Mg-13(1)-hydroxyprotoporphyrin 13-monomethyl ester + 5'-deoxyadenosine + L-methionine + H(+)
Rhea reaction RHEA:49100

Left side:
- Mg-protoporphyrin IX 13-monomethyl ester [magnesium protoporphyrin 13-monomethyl ester(1−)]: CHEBI:60491; formula C35H33MgN4O4, charge -1; SMILES C=CC1=C(C)C2=[N+]3C1=Cc1c(C)c(CCC(=O)OC)c4n1[Mg-2]31n3c(c(C)c(C=C)c3=C2)=CC2=[N+]1C(=C4)C(CCC(=O)[O-])=C2C
- S-adenosyl-L-methionine [S-adenosyl-L-methionine zwitterion]: CHEBI:59789; formula C15H23N6O5S, charge 1; SMILES C[S+](CC[C@H]([NH3+])C(=O)[O-])C[C@H]1O[C@@H](n2cnc3c(N)ncnc32)[C@H](O)[C@@H]1O
- H2O [water]: CHEBI:15377; formula H2O, charge 0; SMILES O
Right side:
- Mg-13(1)-hydroxyprotoporphyrin 13-monomethyl ester [magnesium 131-hydroxyprotoporphyrin 13-monomethyl ester(1−)]: CHEBI:60489; formula C35H33MgN4O5, charge -1; SMILES C=CC1=C(C)C2=[N+]3C1=Cc1c(C)c(C(O)CC(=O)OC)c4n1[Mg-2]31n3c(c(C)c(C=C)c3=C2)=CC2=[N+]1C(=C4)C(CCC(=O)[O-])=C2C
- 5'-deoxyadenosine: CHEBI:17319; formula C10H13N5O3, charge 0; SMILES C[C@H]1O[C@@H](n2cnc3c(N)ncnc32)[C@H](O)[C@@H]1O
- L-methionine [L-methionine zwitterion]: CHEBI:57844; formula C5H11NO2S, charge 0; SMILES CSCC[C@H]([NH3+])C(=O)[O-]
- H(+) [hydron]: CHEBI:15378; formula H, charge 1; SMILES [H+]
Reaction SMILES (left to right): C=CC1=C(C)/C2=C/C3=[N+]4C(=CC5=C(CCC(=O)OC)C(C)=C6/C=C7/C(C=C)=C(C)C8=[N+]7[Mg-2]4(N56)N2/C1=C\8)C(CCC(=O)[O-])=C3C.C[S+](CC[C@H]([NH3+])C(=O)[O-])C[C@H]1O[C@@H](N2C=NC3=C2N=CN=C3N)[C@H](O)[C@@H]1O.[H]O[H]>>C=CC1=C(C)/C2=C/C3=[N+]4C(=CC5=C(C(O)CC(=O)OC)C(C)=C6/C=C7/C(C=C)=C(C)C8=[N+]7[Mg-2]4(N56)N2/C1=C\8)C(CCC(=O)[O-])=C3C.C[C@H]1O[C@@H](N2C=NC3=C(N)N=CN=C32)[C@H](O)[C@@H]1O.CSCC[C@H]([NH3+])C(=O)[O-].[H+]
Status: approved, chemically balanced.
Cross-references: MetaCyc RXN-8797; KEGG R06268
Comment: RHEA:49100 part of RHEA:49096

Literature: PMID:14617630, PMID:19297239, PMID:10841582, PMID:2203738
